A KEGG ortholog group

Pathways:
* Methane metabolism (map00680)
* Metabolic pathways (map01100)
* Microbial metabolism in diverse environments (map01120)

Name of this ortholog: methyl coenzyme M reductase system, component A2
KEGG ortholog K00400

Cross-references:
* COG: COG1123

References:
* Ermler U et al. Crystal structure of methyl-coenzyme M reductase: the key enzyme of biological methane formation. Science 278:1457-62 (1997) PMID:9367957
* Kuhner CH et al. Component A2 of methylcoenzyme M reductase system from Methanobacterium thermoautotrophicum delta H: nucleotide sequence and functional expression by Escherichia coli. J Bacteriol 175:3195-203 (1993) PMID:8491734
